Insig2 (MGI:MGI:1920249)
GO-CAM causal activity model. Organism: Mus musculus.

Annotated activities:
- Insig2 acts causally upstream of or within cholesterol biosynthetic process [genetic interaction: PMID 16955138]
- Insig2 acts causally upstream of or within roof of mouth development [genetic interaction: PMID 16955138]
- Insig2 acts causally upstream of or within cranial suture morphogenesis [genetic interaction: PMID 16955138]
- Insig2 acts causally upstream of or within response to sterol depletion [direct assay: PMID 12354157]
- Insig2 acts causally upstream of or within negative regulation of fatty acid biosynthetic process [genetic interaction: PMID 16100574]
- Insig2 acts causally upstream of or within triglyceride metabolic process [genetic interaction: PMID 16100574]
- Insig2 acts causally upstream of or within sterol biosynthetic process [genetic interaction: PMID 16955138]
- Insig2 acts causally upstream of or within cholesterol metabolic process [genetic interaction: PMID 16100574]
- Insig2 acts causally upstream of or within inner ear morphogenesis [genetic interaction: PMID 16955138]
- Insig2 acts causally upstream of or within middle ear morphogenesis [genetic interaction: PMID 16955138]
- Insig2 acts causally upstream of or within negative regulation of steroid biosynthetic process [genetic interaction: PMID 16100574]
- Insig2 has protein binding [physical interaction: PMID 12242332]
- Insig2 has protein binding; input http://www.ebi.ac.uk/cgi-bin/emblfetch?style=html&Submit=Go&id=AK035432 [physical interaction: PMID 12242332]